Pathway: siroheme biosynthesis
Organism: Escherichia coli O6:K15:H31 (strain 536 / UPEC)

Class: Porphyrin-containing compound metabolism

Sub-pathway: precorrin-2 from uroporphyrinogen III
Step 1 of 1: Siroheme synthase, gene cysG (ECP_3459), UniProt Q0TC92, EC 2.1.1.107, 1.3.1.76, 4.99.1.4
  uroporphyrinogen III + 2 S-adenosyl-L-methionine = precorrin-2 + 2 S-adenosyl-L-homocysteine + H(+) [RHEA:32459]
  precorrin-2 + NAD(+) = sirohydrochlorin + NADH + 2 H(+) [RHEA:15613]
  siroheme + 2 H(+) = sirohydrochlorin + Fe(2+) [RHEA:24360]
  Evidence for the pathway: by sequence model

Sub-pathway: sirohydrochlorin from precorrin-2
Step 1 of 1: Siroheme synthase, gene cysG (ECP_3459), UniProt Q0TC92, EC 2.1.1.107, 1.3.1.76, 4.99.1.4
  uroporphyrinogen III + 2 S-adenosyl-L-methionine = precorrin-2 + 2 S-adenosyl-L-homocysteine + H(+) [RHEA:32459]
  precorrin-2 + NAD(+) = sirohydrochlorin + NADH + 2 H(+) [RHEA:15613]
  siroheme + 2 H(+) = sirohydrochlorin + Fe(2+) [RHEA:24360]
  Function: Multifunctional enzyme that catalyzes the SAM-dependent methylations of uroporphyrinogen III at position C-2 and C-7 to form precorrin-2 via precorrin-1. Then it catalyzes the NAD-dependent ring dehydrogenation of precorrin-2 to yield sirohydrochlorin. Finally, it catalyzes the ferrochelation of sirohydrochlorin to yield siroheme.
  Evidence for the pathway: by sequence model

Sub-pathway: siroheme from sirohydrochlorin
Step 1 of 1: Siroheme synthase, gene cysG (ECP_3459), UniProt Q0TC92, EC 2.1.1.107, 1.3.1.76, 4.99.1.4
  uroporphyrinogen III + 2 S-adenosyl-L-methionine = precorrin-2 + 2 S-adenosyl-L-homocysteine + H(+) [RHEA:32459]
  precorrin-2 + NAD(+) = sirohydrochlorin + NADH + 2 H(+) [RHEA:15613]
  siroheme + 2 H(+) = sirohydrochlorin + Fe(2+) [RHEA:24360]
  Function: Multifunctional enzyme that catalyzes the SAM-dependent methylations of uroporphyrinogen III at position C-2 and C-7 to form precorrin-2 via precorrin-1. Then it catalyzes the NAD-dependent ring dehydrogenation of precorrin-2 to yield sirohydrochlorin. Finally, it catalyzes the ferrochelation of sirohydrochlorin to yield siroheme.
  Evidence for the pathway: by sequence model
